Defective SLC2A2 causes Fanconi-Bickel syndrome (FBS)

Organism: Homo sapiens
Source: Reactome R-HSA-5619098

The reversible facilitated diffusion of fructose, galactose, and glucose from the cytosol to the extracellular space is mediated by the SLC2A2 (GLUT2) transporter in the plasma membrane. In the epithelial cells of the small intestine, the basolateral localisation of SLC2A2 enables hexose sugars derived from the diet (and taken up by SLC5A1 and SLC2A5 transporters into cells) to be released into the circulation. SLC2A2 is a low affinity glucose transporter expressed mainly in the kidney, liver and pancreatic beta-cells. In beta-cells, it functions as a glucose-sensor for insulin secretion and in the liver, it allows for bi-directional glucose transport. Defects in SLC2A2 can cause Fanconi-Bickel syndrome (FBS; MIM:227810), a rare but well-defined disorder characterised by glycogen accumulation, proximal renal tubular dysfunction, and impaired utilisation of glucose and galactose (Leturque et al. 2009, Douard & Ferraris 2013).
Evidence (PubMed): 23129794, 19223655

Part of: SLC transporter disorders

Steps:

Step 1. Defective SLC2A2 does not transport Fru, Gal, Glc from cytosol to extracellular region
Failed reaction: it does not take place, and no products form. Normal inputs: Fru, Gal, Glc
Compartment: cytosol
Defective catalyst: SLC2A2 mutants [plasma membrane], lacking its normal hexose transmembrane transporter activity
The reversible facilitated diffusion of fructose, galactose, and glucose from the cytosol to the extracellular space is mediated by the SLC2A2 (GLUT2) transporter in the plasma membrane. In the epithelial cells of the small intestine, the basolateral localisation of SLC2A2 enables hexose sugars derived from the diet (and taken up by SLC5A1 and SLC2A5 transporters into cells) to be released into the circulation. SLC2A2 is a low affinity glucose transporter expressed mainly in the kidney, liver and pancreatic beta-cells. In beta-cells, it functions as a glucose-sensor for insulin secretion and in the liver, it allows for bi-directional glucose transport. Defects in SLC2A2 can cause Fanconi-Bickel syndrome (FBS; MIM:227810), a rare but well-defined disorder characterised by glycogen accumulation, proximal renal tubular dysfunction, and impaired utilisation of glucose and galactose. Mutation in SLC2A2 causing FBS include 1bp del, R365*, R301*, P417L, V423E, Q287* and L389P (Santer et al. 1997, Burwinkel et al. 1999, Sakamoto et al. 2000).
Where:
  Fru, Gal, Glc = any of Fru, D-galactose, Glc
  Fru = D-fructose
  D-galactose = aldehydo-D-galactose
  Glc = D-glucopyranose
  SLC2A2 mutants = any of SLC2A2 L389P, SLC2A2 L46Wfs*29, SLC2A2 P417L, SLC2A2 Q287*, SLC2A2 R301*, SLC2A2 R365*, SLC2A2 V423E
  SLC2A2 L46Wfs*29: with Replacement of residues 46 to 73 by WVFHWMTEKLSTTMLSTVQMNCPQSHTQ
Evidence (PubMed): 9354798, 11044475, 10987651

Genes (1): SLC2A2